Organism: Pseudomonas entomophila (strain DSM 28517 / CCUG 61470 / CECT 7985 / L48)

Member: Phosphomethylpyrimidine synthase, gene thiC (PSEEN4977), UniProt Q1I419, EC 4.1.99.17
  5-amino-1-(5-phospho-beta-D-ribosyl)imidazole + S-adenosyl-L-methionine = 4-amino-2-methyl-5-(phosphooxymethyl)pyrimidine + CO + 5'-deoxyadenosine + formate + L-methionine + 3 H(+) [RHEA:24840]
  Cofactors: [4Fe-4S] cluster
  Function: Catalyzes the synthesis of the hydroxymethylpyrimidine phosphate (HMP-P) moiety of thiamine from aminoimidazole ribotide (AIR) in a radical S-adenosyl-L-methionine (SAM)-dependent reaction.
  Evidence for the pathway: by sequence model
Member: Thiazole synthase, gene thiG (PSEEN0307), UniProt Q1IGD3, EC 2.8.1.10
  [ThiS sulfur-carrier protein]-C-terminal-Gly-aminoethanethioate + 2-iminoacetate + 1-deoxy-D-xylulose 5-phosphate = [ThiS sulfur-carrier protein]-C-terminal Gly-Gly + 2-[(2R,5Z)-2-carboxy-4-methylthiazol-5(2H)-ylidene]ethyl phosphate + 2 H2O + H(+) [RHEA:26297]
  Location: Cytoplasm
  Evidence for the pathway: by sequence model

Sub-pathway: thiamine phosphate from 4-amino-2-methyl-5-diphosphomethylpyrimidine and 4-methyl-5-(2-phosphoethyl)-thiazole
Step 1 of 1: Thiamine-phosphate synthase, gene thiE (PSEEN4803), UniProt Q1I4H6, EC 2.5.1.3
  2-[(2R,5Z)-2-carboxy-4-methylthiazol-5(2H)-ylidene]ethyl phosphate + 4-amino-2-methyl-5-(diphosphooxymethyl)pyrimidine + 2 H(+) = thiamine phosphate + CO2 + diphosphate [RHEA:47844]
  2-(2-carboxy-4-methylthiazol-5-yl)ethyl phosphate + 4-amino-2-methyl-5-(diphosphooxymethyl)pyrimidine + 2 H(+) = thiamine phosphate + CO2 + diphosphate [RHEA:47848]
  4-methyl-5-(2-phosphooxyethyl)-thiazole + 4-amino-2-methyl-5-(diphosphooxymethyl)pyrimidine + H(+) = thiamine phosphate + diphosphate [RHEA:22328]
  Cofactors: Mg(2+)
  Function: Condenses 4-methyl-5-(beta-hydroxyethyl)thiazole monophosphate (THZ-P) and 2-methyl-4-amino-5-hydroxymethyl pyrimidine pyrophosphate (HMP-PP) to form thiamine monophosphate (TMP).
  Evidence for the pathway: by sequence model

Pathway: thiamine diphosphate biosynthesis (cofactor biosynthesis) in Pseudomonas entomophila (strain DSM 28517 / CCUG 61470 / CECT 7985 / L48).
